Schematic diagram about the pathway of GBBAEs in LPS-stimulated murine RAW 264.7 cells
Inhibitory effect of Gardenblue blueberry (Vaccinium ashei Reade) anthocyanin extracts on lipopolysaccharide-stimulated inflammatory response in RAW 264.7 cells . Wei Xu, et al. J Zhejiang Univ Sci B. 2016 Jun;17(6):425-436. PMC4913791, Fig. 6
